PTEN, phosphatase and tensin homolog (Homo sapiens)
===================================================

Lipid-related gene in the LIPID MAPS Proteome Database (LMP000810). Gene ID 5728. UniProt P60484.

Synonyms: 10q23del; BZS; CWS1; DEC; GLM2; MHAM; MMAC1; PTEN1; TEP1
Map Location: 10q23.3
Summary: This gene was identified as a tumor suppressor that is mutated in a large number of cancers at high frequency. The protein encoded this gene is a phosphatidylinositol-3,4,5-trisphosphate 3-phosphatase. It contains a tensin like domain as well as a catalytic domain similar to that of the dual specificity protein tyrosine phosphatases. Unlike most of the protein tyrosine phosphatases, this protein preferentially dephosphorylates phosphoinositide substrates. It negatively regulates intracellular levels of phosphatidylinositol-3,4,5-trisphosphate in cells and functions as a tumor suppressor by negatively regulating AKT/PKB signaling pathway. [provided by RefSeq, Jul 2008]
KEGG pathways: FoxO signaling pathway; Hepatitis B; MicroRNAs in cancer; PI3K-Akt signaling pathway
GO function: magnesium ion binding (IEA); phosphatidylinositol-3,4,5-trisphosphate 3-phosphatase activity (IEA); phosphatidylinositol-3,4-bisphosphate 3-phosphatase activity (IEA); protein tyrosine phosphatase activity (IEA); protein tyrosine/serine/threonine phosphatase activity (IEA)
GO process: activation of mitotic anaphase-promoting complex activity (IEA); aging (IEA); angiogenesis (IEA); cardiac muscle tissue development (IEA); central nervous system myelin maintenance (IEA); central nervous system neuron axonogenesis (IEA); dendritic spine morphogenesis (IEA); dentate gyrus development (IEA); endothelial cell migration (IEA); forebrain morphogenesis (IEA); inositol phosphate dephosphorylation (IEA); locomotor rhythm (IEA); long term synaptic depression (IEA); long-term synaptic potentiation (IEA); male mating behavior (IEA); maternal behavior (IEA); memory (IEA); multicellular organismal response to stress (IEA); negative regulation of apoptotic process (IEA); negative regulation of axonogenesis (IEA); negative regulation of cell aging (IEA); negative regulation of cell migration (IEA); negative regulation of cell size (IEA); negative regulation of dendritic spine morphogenesis (IEA); negative regulation of epithelial cell proliferation (IEA); negative regulation of excitatory postsynaptic membrane potential (IEA); negative regulation of focal adhesion assembly (IEA); negative regulation of myelination (IEA); negative regulation of organ growth (IEA); negative regulation of phagocytosis (IEA); negative regulation of protein kinase B signaling (IEA); negative regulation of ribosome biogenesis (IEA); negative regulation of synaptic vesicle clustering (IEA); neuron-neuron synaptic transmission (IEA); phosphatidylinositol dephosphorylation (IEA); platelet-derived growth factor receptor signaling pathway (IEA); positive regulation of apoptotic process (IEA); positive regulation of apoptotic signaling pathway (IEA); positive regulation of cell proliferation (IEA); positive regulation of excitatory postsynaptic membrane potential (IEA); postsynaptic density assembly (IEA); prepulse inhibition (IEA); presynaptic membrane assembly (IEA); prostate gland growth (IEA); protein kinase B signaling (IEA); regulation of B cell apoptotic process (IEA); regulation of myeloid cell apoptotic process (IEA); regulation of protein stability (IEA); response to arsenic-containing substance (IEA); response to ATP (IEA); response to drug (IEA); response to estradiol (IEA); response to ethanol (IEA); response to glucose (IEA); response to nutrient (IEA); response to zinc ion (IEA); rhythmic synaptic transmission (IEA); social behavior (IEA); synapse maturation (IEA)
GO component: cytoplasm (IDA); dendritic spine (IEA); mitochondrion (IEA); myelin sheath adaxonal region (IEA); nucleus (IDA); postsynaptic membrane (IEA); Schmidt-Lanterman incisure (IEA)
Domains: Bifunctional phosphatidylinositol trisphosphate phosphatase/dual specificity phosphatase PTEN; C2 domain; Dual specificity phosphatase, catalytic domain; Protein-tyrosine phosphatase, active site; Protein-tyrosine phosphatase-like; Tensin phosphatase, C2 domain; Tensin phosphatase, lipid phosphatase domain